G cgb03030 in Corynebacterium glutamicum ATCC 13032
Subsystem of iCBG21FR (BioModels MODEL2102050001), a genome-scale metabolic model of Corynebacterium glutamicum ATCC 13032. It holds 2 reactions and 5 genes.

reaction | equation | compartment | EC | gene rule | PMID
NAD diphosphatase | NAD+ + H2O → AMP + 2 H+ + NMN | cytosol | 3.6.1.9, 3.6.1.22 | lcl_NC_006958_1_prot_WP_011013881_1_754 or lcl_NC_006958_1_prot_WP_011014227_1_1208 | -
Phosphoglycerate mutase | D-Glycerate 2-phosphate ⇌ 3-Phospho-D-glycerate | cytosol | 5.4.2.11, 5.4.2.12, 5.4.2.1 | lcl_NC_006958_1_prot_WP_003855496_1_392 or lcl_NC_006958_1_prot_WP_003859605_1_2123 or lcl_NC_006958_1_prot_WP_011013662_1_443 | -

Genes: lcl_NC_006958_1_prot_WP_011013881_1_754, lcl_NC_006958_1_prot_WP_011014227_1_1208, lcl_NC_006958_1_prot_WP_003855496_1_392, lcl_NC_006958_1_prot_WP_003859605_1_2123, lcl_NC_006958_1_prot_WP_011013662_1_443